Automatic matches of the figure's words to Homo sapiens gene names (unchecked): AIMP2, PDGFA, PDGFB, PDGFC, PDGFD, PDGFRB, PDGFRA, CREB1, CREB3, CREB5, CREB3L1, CREB3L2, CREB3L3, CREB3L4, CREM, ATF1, ATF2, CRK, MAPK14, MAPK1, GRAP2, AHSA1, POLDIP2, MAPK11, MAPK12, MAPK13, FOS, FOSB, JUN, JUNB, JUND, CCND1, CCND2, CCND3, REN, KCTD11

Caption: Graphical abstract of this study.PDGF-loaded PVA based microneedle was fabricated by Teflon mold method. In vivo studies showed an enhancement of tendon healing quality through angiogenesis in rat achilles tendon injury model. Followed up experiments including high-throughput RNA sequence further revealed role of MAPK/p38 pathways in PDGF tendon healing process. After combination of PDGF and PDGFR, MAPK/p38 signaling pathway was activated. Phosphorylation of p38 was entered into nucleus and combined with transcriptional factors. Two predicted promoters of Cyclin D, CREB and AP-1, downstream molecules of p38, were then transactivation and the expression of Cyclin D was upregulated. With the upregulation of Cyclin D, cell proliferation was enhanced leading to angiogenesis and tendon healing enhancement.
Paper: PDGF-loaded microneedles promote tendon healing through p38/cyclin D1 pathway mediated angiogenesis. Xuanzhe Liu, et al. Mater Today Bio. 2022 Dec;16:100428. PMC9552114, F1
Pathway figure: PDGF-loaded microneedles promote tendon healing through p38/cyclin D1 pathway mediated angiogenesis
